Reaction: S-methyl-5'-thioadenosine [side 1] = S-methyl-5'-thioadenosine [side 2]
Mass and charge balanced. Transport between compartments.
Compounds:
- S-methyl-5'-thioadenosine (MNXM1101977; chebi:17509), C11H15N5O3S, charge 0, SMILES CSC[C@H]1O[C@@H](N2C=NC3=C2N=CN=C3N)[C@H](O)[C@@H]1O

The same reaction in each source database:
- BiGG: 5-Methylthioadenosine [cytosol] = 5-Methylthioadenosine [extracellular]
- BiGG: 5-Methylthioadenosine [chloroplast] = 5-Methylthioadenosine [cytosol]
- BiGG: 5-Methylthioadenosine [mitochondrion] = 5-Methylthioadenosine [cytosol]
- BiGG: 5-Methylthioadenosine [model boundary] = 5-Methylthioadenosine [extracellular]
- BiGG: 5-Methylthioadenosine [model boundary] = 5-Methylthioadenosine [cytosol]
- ModelSEED: 5-Methylthioadenosine [inside] = 5-Methylthioadenosine [outside]
- VMH: 5-Methylthioadenosine [extracellular] => 5-Methylthioadenosine [cytosol]
- VMH: 5-Methylthioadenosine [periplasm] => 5-Methylthioadenosine [cytosol]
- VMH: 5-Methylthioadenosine [extracellular] => 5-Methylthioadenosine [periplasm]

Names: Transport of 5-S-methyl-5-thioadenosine; 5-Methylthioadenosine transport via diffusion, chloroplast; 5-Methylthioadenosine transport via diffusion, mitochondria; Exchange of 5-S-methyl-5-thioadenosine; Sink 5mta(c); 5mta transport irreversible, extracellular; 5-Methylthioadenosine transport via diffusion; 5MTAti; TR_met81_c_m; R_5MTAth

Source identifiers: BiGG 5MTAte, BiGG 5MTAth, BiGG 5MTAtm, BiGG EX_5mta_e, BiGG SK_5mta_c, ModelSEED rxn13799, ModelSEED rxn31810, ModelSEED rxn34351, VMH 5MTAte, VMH 5MTAtepp, VMH 5MTAtex
MetaNetX MNXR190474
